# SMAD1/5/8
Type: protein family
Organism: Homo sapiens
Identifier: SIGNOR-PF35
Members: SMAD9, SMAD1, SMAD5

Curated causal relations that act on it:
1. BMP2 (Bone morphogenetic protein 2) up-regulates SMAD1/5/8 (protein family) (indirect).
  Evidence (PMID 22298955; Homo sapiens; inferred from 70% of family members): Neogenin, a transmembranous protein, was reported to regulate bmp receptor association with lipid raft, where bmp induces canonical smad1/5/8 phosphorylation.
2. BMPR1A (Bone morphogenetic protein receptor type-1A) up-regulates the activity of SMAD1/5/8 (protein family) by phosphorylation.
  Evidence (PMID 19620713; Mus musculus, C3H10T1/2 cell): The expression of CA-BMPr1A and CA-BMPr1B mRNA was confirmed by RT-PCR using appropriate primers to distinguish expression of the constitutively active receptors from endogenous BMP receptors; specific antibodies for these receptors were not available. However, the functional effects of their expression, i.e., phosphorylation of Smad1/5/8 and p38 MAPK, verify overexpression of the constitutively active receptors (Fig. 3B). Thus, their overexpression provoked a substantial rise in the phosphorylation of Smad1/5/8 and p38 MAPK, known downstream phosphorylated intermediates in the BMP signaling pathway (Fig. 3B) (16, 17).
  Evidence (PMID 9442019; Homo sapiens, C2C12 cell, HEK-293-EBNA cell, L-6 myoblast cell): In this study, we isolated human Smad5 and found that Smad5 was involved in BMP-2 signaling cascades, which mediate the bone-inducing effects of BMP-2. Smad5 was directly serine-phosphorylated by BMPIR through a physical interaction. The activated Smad5 subsequently formed a complex with DPC4, and this complex was then translocated to the nucleus.
3. BMPR1B (Bone morphogenetic protein receptor type-1B) up-regulates SMAD1/5/8 (protein family) by phosphorylation.
  Evidence (PMID 9335504; Homo sapiens; inferred from 70% of family members): The c terminus of smad1, which is phosphorylated directly by the bmp type i receptor at the ssvs sequence in contrast to the bmp-stimulated phosphorylation of smad1, which affects carboxy-terminal serines and induces nuclear accumulation of smad1, erk-mediated phosphorylation specifically inhibits the nuclear accumulation of smad1.
4. SMURF1 (E3 ubiquitin-protein ligase SMURF1) down-regulates SMAD1/5/8 (protein family) by ubiquitination.
  Evidence (PMID 22298955; Homo sapiens; Monoubiquitinated, leading to prevent DNA-binding. Deubiquitination by USP15 alleviates inhibition and promotes activation of TGF-beta target genes): Smurf1 and smurf2 are e3 ubiquitin ligases known to suppress tgf-beta signaling through degradation of smads and receptors for tgf-beta and bmps
5. SMURF2 (E3 ubiquitin-protein ligase SMURF2) down-regulates SMAD1/5/8 (protein family) by ubiquitination.
  Evidence (PMID 22298955; Homo sapiens; inferred from 70% of family members): Smurf1 and smurf2 are e3 ubiquitin ligases known to suppress tgf-beta signaling through degra-dation of smads and receptors for tgf-beta and bmps